Organism: Homo sapiens
Source: TRRUST v2
Content: regulatory links found by sentence-based text mining and checked by hand

Targets, direction not stated (1):
- BCL6 (BCL6 transcription repressor): PMID 23974956

Transcription factor: MEF2B (myocyte enhancer factor 2B)
